Reaction: (E)-4-coumaroyl-CoA + NADP(+) + H2O = (E)-cinnamoyl-CoA + H(+) + O2 + NADPH
Mass and charge balanced.

The same reaction in each source database:
- ModelSEED: NADPH + O2 + H+ + Cinnamoyl-CoA = H2O + NADP + 4-Coumaroyl-CoA

Names: trans-cinnamate,NADPH:oxygen oxidoreductase (4-hydroxylating); R08815; rxn1027_r
EC numbers: 1.14.13.11 (Transferred entry: 1.14.14.91)
Source identifiers: ModelSEED rxn14020, ModelSEED rxn32026
MetaNetX MNXR150430
